Organism: Schizosaccharomyces pombe
Source: Gene Ontology annotations (PomBase)

Repressed targets (1):
- pap1 (SPAC1783.07c), DNA-binding transcription factor, oxidative stress-responsive Pap1/Caf3: target of negative regulation of transcription by RNA polymerase II, mutant phenotype, PMID 22245228

Regulon: tpx1 regulon
Regulator gene: SPCC576.03c, thioredoxin peroxidase Tpx1
